Left side:
- L-valine [L-valine zwitterion] (inside): CHEBI:57762; formula C5H11NO2, charge 0; SMILES CC(C)[C@H]([NH3+])C(=O)[O-]
- H(+) [hydron] (outside): CHEBI:15378; formula H, charge 1; SMILES [H+]
Right side:
- L-valine [L-valine zwitterion] (outside): CHEBI:57762; formula C5H11NO2, charge 0; SMILES CC(C)[C@H]([NH3+])C(=O)[O-]
- H(+) [hydron] (inside): CHEBI:15378; formula H, charge 1; SMILES [H+]
Reaction SMILES (left to right): CC(C)[C@H]([NH3+])C(=O)[O-].[H+]>>CC(C)[C@H]([NH3+])C(=O)[O-].[H+]
Status: approved, transport across a membrane, chemically balanced.

Enzymes curated in Swiss-Prot (1 proteins, 1 organisms):
- Escherichia coli (strain K12): yjeH, L-methionine/branched-chain amino acid exporter YjeH (P39277; physiological direction left-to-right; experimental; PMID:26319875)

Literature: PMID:26319875

These participants make up RHEA:73291: L-valine(in) + H(+)(out) = L-valine(out) + H(+)(in)
Cross-references: EcoCyc TRANS-RXN-282; MetaCyc TRANS-RXN-282
